MNXR134136: linoleate 13S-lipoxygenase

Reaction: (9Z,12Z)-octadecadienoate + H(+) + O2 = Hydroperoxylinoleic acid
Mass and charge balanced.
Compounds:
- (9Z,12Z)-octadecadienoate (MNXM1108069; chebi:30245), C18H31O2, charge -1, SMILES CCCCC/C=C\C/C=C\CCCCCCCC(=O)[O-]
- H(+) (MNXM1; mnx:PROTON), H, charge 1, SMILES [H+]
- O2 (MNXM735438; chebi:15379), O2, charge 0, SMILES O=O
- Hydroperoxylinoleic acid (MNXM167950; sabiorkM:24678), C18H32O4, charge 0, SMILES CCCCC/C=C\C/C=C\CCCCCCC(OO)C(=O)O
EC numbers: 1.13.11; 1.13.11.12 (linoleate 13S-lipoxygenase); 1.13.11.33 (arachidonate 15-lipoxygenase)

The same reaction in each source database:
- SABIO-RK 9948: O2 + Linoleate = Hydroperoxylinoleic acid
